A KEGG ortholog group

## Diseases
- Syndromic neurodevelopmental disorder (H02459)

## Functional classification
- KEGG Orthology (KO) > Not Included in Pathway or Brite > Unclassified: metabolism > Enzymes with EC numbers
- Enzymes > 2. Transferases > 2.5  Transferring alkyl or aryl groups, other than methyl groups > 2.5.1  Transferring alkyl or aryl groups, other than methyl groups (only sub-subclass identified to date) > 2.5.1.46  this ortholog

The ortholog described above: deoxyhypusine synthase
KEGG ortholog K00809
Symbol: DHPS, dys
EC: 2.5.1.46

## Genes in model organisms
- Homo sapiens (human): DHPS
- Mus musculus (house mouse): Dhps
- Drosophila melanogaster (fruit fly): Dhps
- Caenorhabditis elegans (nematode): dhps-1
- Saccharomyces cerevisiae (budding yeast): DYS1
- Arabidopsis thaliana (thale cress): DHS
- Rattus norvegicus (rat): Dhps
- Danio rerio (zebrafish): dhps
- Schizosaccharomyces pombe (fission yeast): dys1
- Oryza sativa japonica (Japanese rice): 4334056

## Cross-references
- COG: COG1899
- GO: 0004171

## References
- Tao Y and Chen KY. Molecular cloning and functional expression of Neurospora deoxyhypusine synthase cDNA and identification of yeast deoxyhypusine synthase cDNA. J Biol Chem 270:23984-7 (1995) PMID:7592594
- Umland TC et al. A new crystal structure of deoxyhypusine synthase reveals the configuration of the active enzyme and of an enzyme.NAD.inhibitor ternary complex. J Biol Chem 279:28697-705 (2004) doi:10.1074/jbc.M404095200
- Thompson GM et al. Mapping eIF5A binding sites for Dys1 and Lia1: in vivo evidence for regulation of eIF5A hypusination. FEBS Lett 555:464-8 (2003) doi:10.1016/S0014-5793(03)01305-X
